One subsystem of OptFlux repository model iCAC490, a genome-scale metabolic model of Clostridium acetobutylicum ATCC 824: 1 reaction and 1 gene.

1. CDP-diacylglycerol:L-serine 3-phosphatidyltransferase, EC 2.7.8.8
   L-Serine + CDP-diacylglycerol ⇌ CMP + Phosphatidylserine|Phosphatidylserine|Phosphatidyl-L-serine|1,2-Diacyl-sn-glycerol 3-phospho-L-serine|3-O-sn-Phosphatidyl-L-serine|O3-Phosphatidyl-L-serine  (cytoplasm)
   Genes: Unassigned

Subsystem: glycerophospholipid metabolism|glycine, serine and threonine metabolism